Organism: Homo sapiens

Regulation collected from pathway and interaction resources:
1. LIN28A (Protein lin-28 homolog A) represses transcription of [this gene product] [TransmiR; PMID 20935637, 21045151]
2. MYC (Myc proto-oncogene protein) represses transcription of [this gene product] [TransmiR; PMID 19211792, 21903590]
3. AGO2 (Protein argonaute-2) induces transcription of [this gene product] [TransmiR; PMID 19064005]
4. LIN28B (Protein lin-28 homolog B) represses transcription of [this gene product] [TransmiR; PMID 21482675]
5. MITF (Microphthalmia-associated transcription factor) regulates transcription of [this gene product] [TransmiR; PMID 19056895]
6. STAT3 (Signal transducer and activator of transcription 3) represses transcription of [this gene product] [TransmiR; PMID 20395557]
7. TGFB1 (Transforming growth factor beta-1 proprotein) represses transcription of [this gene product] [TransmiR; PMID 20395557]
8. TNF (Tumor necrosis factor) induces transcription of [this gene product] [TransmiR; PMID 26378151]
9. TRIM32 (E3 ubiquitin-protein ligase TRIM32) induces transcription of [this gene product] [TransmiR; PMID 19269368]

Target: hsa-let-7d
Identifier: MIMAT0000065